Organism: Trypanosoma cruzi

Sub-pathway: D-glyceraldehyde 3-phosphate from glycerone phosphate
Step 1 of 1: Triosephosphate isomerase, glycosomal, UniProt P52270, EC 5.3.1.1
  D-glyceraldehyde 3-phosphate = dihydroxyacetone phosphate [RHEA:18585]
  Location: Glycosome

Sub-pathway: pyruvate from D-glyceraldehyde 3-phosphate
Step 1 of 5: Glyceraldehyde-3-phosphate dehydrogenase, glycosomal, UniProt P22513, EC 1.2.1.12
  D-glyceraldehyde 3-phosphate + phosphate + NAD(+) = (2R)-3-phospho-glyceroyl phosphate + NADH + H(+) [RHEA:10300]
  Location: Glycosome

Pathway: glycolysis (carbohydrate degradation) in Trypanosoma cruzi.
